Type: protein
Organism: Homo sapiens

Targets:
1. [this protein] up-regulates [this protein]. PMID 16386358
2. [this protein] down-regulates GATA3 (indirect). PMID 16386358
3. [this protein] increases the expression of IFNG by transcriptional regulation. PMID 10761931, PMID 17541280
4. [this protein] represses the expression of IL10 by transcriptional regulation (indirect). PMID 20154735
5. [this protein] represses the expression of IL2 by transcriptional regulation. PMID 10761931
6. [this protein] down-regulates IL4 by transcriptional regulation (indirect). PMID 17541280

Regulator: TBX21
Identifier: Q9UL17
Protein name: T-box transcription factor TBX21